Curated chemical-gene interactions, Comparative Toxicogenomics Database
Organism: Mus musculus

Interactions in context:
- the compound inhibits the reaction [perfluorooctanoic acid results in increased expression of ATF4 protein] (PMID 32578922)
- the compound inhibits the reaction [perfluorooctanoic acid results in increased expression of DDIT3 protein] (PMID 32578922)

Compound: KIRA6 (MeSH C000709187)
